# mazE regulon

Organism: Escherichia coli str. K-12 substr. MG1655
Source: Abasy Atlas

Activated targets (1):
- MazE-MazF: strong evidence

Repressed targets (3):
- mazF (b2782), MazF toxin of the MazF-MazE toxin-antitoxin system that exhibits ribonuclease activity: strong evidence
- mazG (b2781), nucleoside triphosphate pyrophosphohydrolase: strong evidence
- mazE (b2783), MazE antitoxin of the MazF-MazE toxin-antitoxin system: strong evidence

Regulator gene: b2783, antitoxin of the MazF-MazE toxin-antitoxin system MazE
